durhamycin A (cpd24319) in ModelSEED biochemistry

formula C62H92O28, charge 0, mass 1284.0; SMILES CCC(C)c1c(O[C@@H]2C[C@H](O[C@@H]3C[C@H](O)[C@@H](O)[C@H](C)O3)[C@@H](O)[C@H](C)O2)cc2cc3c(c(O)c2c1O)C(=O)C(O[C@@H]1C[C@H](O[C@@H]2C[C@H](O[C@@H]4C[C@H](O[C@@H]5C[C@H](O)[C@@H](O)[C@H](C)O5)[C@@H](O)[C@H](C)O4)[C@H](OC(C)=O)[C@H](C)O2)[C@@H](O)[C@H](C)O1)C(C(OC)C(=O)C(O)C(C)O)C3; InChIKey GKQPKEYSNFSHDQ-NNEGURCOSA-N

MetaCyc CPD-14364

Formed in:
- H2O [inside] + ATP [inside] + durhamycin A [inside] => ADP [inside] + Phosphate [inside] + H+ [inside] + durhamycin A [outside] (rxn18846, EC 3.6.3.44)